GEP5 (SGD:S000004081)
Organism: Saccharomyces cerevisiae S288C
Type: Gene Ontology causal activity model

Annotated activities:
- GEP5 has no recorded molecular function [GO_REF:0000015]
- GEP5 acts in mitochondrial tRNA 5'-end processing [PMID 30759361]
Other statements:
- GEP5 (located in matrix side of mitochondrial inner membrane) [PMID 30759361]
- GEP5 (located in mitochondrion) [PMID 16823961]